Pathway figure: TRPV1 in the pain pathway: similarities and differences between desensitization by agonists and blockade by antagonists
Paper: Advances in TRP channel drug discovery: from target validation to clinical studies. Ari-Pekka Koivisto, et al. Nat Rev Drug Discov. 2021 Sep 15 ;21(1):41-59. PMC8442523, F2
Text mining of the figure suggests these Homo sapiens genes: ITCH, TRPV1, NGF

Caption: TRPV1 is expressed on primary sensory neurons of the unmyelinated (C fibre) type. Activation of TRPV1 by agonists like capsaicin, heat and protons (and putative ‘endovanilloids’) triggers the release of pro-inflammatory neuropeptides like substance P (SP) and calcitonin gene-related peptide (CGRP), thereby initiating the biochemical cascade known as neurogenic inflammation. At the same time, an impulse is generated that is perceived in the brain as pain or itching. Protein kinase C (PKC) and nerve growth factor (NGF) lower the activation threshold of TRPV1 (sensitization). Stimulation of TRPV1 with a therapeutic dose of capsaicin results in a lasting (up to months) but fully reversible state in which the previously excited neurons remain unresponsive (‘silent’) to further challenge; traditionally, this is called desensitization. High-dose capsaicin patches and site-specific injections relieve pain by this mechanism. There is an ill-defined line between reversible desensitization and irreversible neurotoxicity achieved by therapeutic and supratherapeutic doses of capsaicin, respectively. Although both desensitization and neurotoxicity depend on capsaicin-induced Ca2+ influx through the TRPV1 channel, the downstream molecular mechanisms are still poorly understood. Mitochondrium swelling is an early ultrastructural sign of capsaicin neurotoxicity. Ca2+ is thought to sequester in mitochondria, where it triggers apoptosis using a molecular pathway that includes caspase activation. Intrathecal resiniferatoxin is used as a ‘molecular scalpel’ to achieve permanent analgesia in cancer patients with chronic, intractable pain by ablating sensory neurons. In principle, a similar strategy can be used to kill cancer cells that overexpress TRPV1 compared with normal counterparts. We note that small molecule TRPV1 antagonists prevent only TRPV1 activation by agonists, leaving other pain sensors intact.
